SEPT5: innate immunity interactions
Curated in InnateDB. Organism: Homo sapiens.

- APP physically associates with SEPT5 (physical association). protein array, PMID 21832049